YNCJ0026W (SGD:S000006539)
GO-CAM causal activity model. Organism: Saccharomyces cerevisiae S288C.

Annotated activities:
- YNCJ0026W acts in translational elongation [curator inference: PMID 9023104]
- YNCJ0026W has triplet codon-amino acid adaptor activity [match to sequence model: PMID 9023104]
Other statements:
- YNCJ0026W (located in cytosol) [curator inference: PMID 9023104]